# CD44-ERK1-ERK2-RHAMM complex

Organism: Homo sapiens
Source: CORUM
Cell line: MDA-MB-231 cells
Purification: coimmunoprecipitation; pull down
Reference: PMID 17392272

Subunits (4):
- CD44 (CD44 molecule (IN blood group)): CD44 antigen
- HMMR (hyaluronan mediated motility receptor): Hyaluronan mediated motility receptor
- MAPK1 (mitogen-activated protein kinase 1): Mitogen-activated protein kinase 1
- MAPK3 (mitogen-activated protein kinase 3): Mitogen-activated protein kinase 3

Synonyms: Rhamm-CD44-ERK1,2 complex; CD44-ERK1,2-HMMR complex; CD44-ERK1,2-RHAMM complex
Functions: cell motility; ERK1 and ERK2 cascade
Disease: Rhamm and CD44 act together in a hyaluronan-dependent mechanism to coordinate sustained signaling through ERK1,2, leading to high basal motility of invasive breast cancer cells.
